One subsystem of Zhuang2011 - Ecoli FBA with membrane economics (BioModels MODEL1105030000), a genome-scale metabolic model of Escherichia coli: 15 reactions and 9 genes.

- 2 Undecaprenyl-diphospho-N-acetylmuramoyl-N-acetylglucosamine-L-ala-D-glu-meso-2-6-diaminopimeloyl-D-ala-D-ala [cytoplasm] → 2 H [cytoplasm] + two-linked-disacharide-pentapeptide-murein-units-uncrosslinked-middle-of-chain [periplasm] + 2 Undecaprenyl-diphosphate [cytoplasm]. murein polymerizing transglycosylase, encoded by pbpC [b2519] or mrcB [b0149] or mrcA [b3396].
- two-linked-disacharide-pentapeptide-murein-units-uncrosslinked-middle-of-chain → D-Alanine + two-disacharide-linked-murein-units-pentapeptide-crosslinked-tetrapeptide-A2pm-D-ala--middle-of-chain in the periplasm. murein crosslinking transpeptidase 1A A2pm D ala  periplasm, encoded by ftsI [b0084] or mrdA [b0635] or mrcB [b0149] or mrcA [b3396].
- H2O + two-disacharide-linked-murein-units-pentapeptide-crosslinked-tetrapeptide-A2pm-D-ala--middle-of-chain → D-Alanine + two-disacharide-linked-murein-units-tetrapeptide-corsslinked-tetrapeptide-A2pm-D-ala--middle-of-chain in the periplasm. murein D D carboxypeptidase murein5px4p  periplasm (EC 3.4.16.4), encoded by dacA [b0632] or dacB [b3182] or dacC [b0839] or dacD [b2010].
- H2O + two-disacharide-linked-murein-units-pentapeptide-crosslinked-tetrapeptide-A2pm-D-ala--middle-of-chain → D-Alanyl-D-alanine + two-disacharide-linked-murein-units-tripeptide-crosslinked-tetrapeptide-A2pm-D-ala--middle-of-chain in the periplasm. murein L D carboxypeptidase murein5px4p  periplasm (EC 3.4.17.13), no gene assigned.
- two-linked-disacharide-pentapeptide-murein-units-uncrosslinked-middle-of-chain → D-Alanyl-D-alanine + two-disacharide-linked-murein-units-pentapeptide-corsslinked-tripeptide-A2pm-A2pm--middle-of-chain in the periplasm. murein crosslinking transpeptidase 1B A2pm A2pm  periplasm, encoded by mrcB [b0149] or mrcA [b3396].
- H2O + two-disacharide-linked-murein-units-pentapeptide-corsslinked-tripeptide-A2pm-A2pm--middle-of-chain → D-Alanyl-D-alanine + two-disacharide-linked-murein-units-tripeptide-crosslinked-tripeptide-A2pm-A2pm--middle-of-chain in the periplasm. murein L D carboxypeptidase murein5px3p  periplasm (EC 3.4.17.13), no gene assigned.
- H2O + two-linked-disacharide-pentapeptide-murein-units-uncrosslinked-middle-of-chain → D-Alanine + two-linked-disacharide-pentapeptide-and-tetrapeptide-murein-units-uncrosslinked-middle-of-chain in the periplasm. murein D D carboxypeptidase murein5p5p  periplasm (EC 3.4.16.4), encoded by dacA [b0632] or dacB [b3182] or dacC [b0839] or dacD [b2010].
- H2O + two-linked-disacharide-pentapeptide-and-tetrapeptide-murein-units-uncrosslinked-middle-of-chain → D-Alanine + two-linked-disacharide-tetrapeptide-murein-units-uncrosslinked-middle-of-chain in the periplasm. murein D D carboxypeptidase murein5p4p  periplasm (EC 3.4.16.4), encoded by dacA [b0632] or dacB [b3182] or dacC [b0839] or dacD [b2010].
- H2O + two-linked-disacharide-tetrapeptide-murein-units-uncrosslinked-middle-of-chain → D-Alanine + two-linked-disacharide-tetrapeptide-and-tripeptide-murein-units-uncrosslinked-middle-of-chain in the periplasm. murein L D carboxypeptidase murein4p4p  periplasm (EC 3.4.17.13), no gene assigned.
- H2O + two-linked-disacharide-tetrapeptide-and-tripeptide-murein-units-uncrosslinked-middle-of-chain → D-Alanine + two-linked-disacharide-tripeptide-murein-units-uncrosslinked-middle-of-chain in the periplasm. murein L D carboxypeptidase murein4p3p  periplasm (EC 3.4.17.13), no gene assigned.
- H2O + two-linked-disacharide-pentapeptide-murein-units-uncrosslinked-middle-of-chain → D-Alanyl-D-alanine + two-linked-disacharide-pentapeptide-and-tripeptide-murein-units-uncrosslinked-middle-of-chain in the periplasm. murein L D carboxypeptidase murein5p5p  periplasm (EC 3.4.17.13), no gene assigned.
- H2O + two-linked-disacharide-pentapeptide-and-tripeptide-murein-units-uncrosslinked-middle-of-chain → D-Alanine + two-linked-disacharide-tetrapeptide-and-tripeptide-murein-units-uncrosslinked-middle-of-chain in the periplasm. murein D D carboxypeptidase murein5p3p  periplasm (EC 3.4.16.4), encoded by dacA [b0632] or dacB [b3182] or dacC [b0839] or dacD [b2010].
- two-linked-disacharide-pentapeptide-murein-units-uncrosslinked-middle-of-chain [periplasm] + Undecaprenyl-diphospho-N-acetylmuramoyl-N-acetylglucosamine-L-ala-D-glu-meso-2-6-diaminopimeloyl-D-ala-D-ala [cytoplasm] → H [cytoplasm] + three-linked-disacharide-pentapeptide-murein-units-uncrosslinked-middle-of-chain [periplasm] + Undecaprenyl-diphosphate [cytoplasm]. murein polymerizing transglycosylase 2 three linked units, encoded by mrcB [b0149] or pbpC [b2519] or mrcA [b3396].
- three-linked-disacharide-pentapeptide-murein-units-uncrosslinked-middle-of-chain → 2 D-Alanine + three-disacharide-linked-murein-units-pentapeptide-crosslinked-tetrapeptide-A2pm-D-ala-tetrapeptide-corsslinked-tetrapeptide-A2pm-D-ala--middle-of-chain in the periplasm. murein crosslinking transpeptidase 1A A2pm D ala  periplasm, encoded by ftsI [b0084] or mrdA [b0635] or mrcA [b3396] or mrcB [b0149].
- H2O + three-disacharide-linked-murein-units-pentapeptide-crosslinked-tetrapeptide-A2pm-D-ala-tetrapeptide-corsslinked-tetrapeptide-A2pm-D-ala--middle-of-chain → D-Alanine + three-disacharide-linked-murein-units-tetrapeptide-crosslinked-tetrapeptide-A2pm-D-ala--tetrapeptide-corsslinked-tetrapeptide-A2pm-D-ala--middle-of-chain in the periplasm. murein D D carboxypeptidase murein5px4px4p  periplasm (EC 3.4.16.4), encoded by dacA [b0632] or dacB [b3182] or dacC [b0839] or dacD [b2010].

Genes: ftsI, mrdA, mrcB, mrcA, dacA, dacB, dacC, dacD, pbpC

Subsystem: Murein Biosynthesis